1-hexadecanoyl-2-octadecanoyl-sn-glycero-3-phosphocholine (cpd40343) in ModelSEED biochemistry

formula C42H84NO8P, charge 0; SMILES CCCCCCCCCCCCCCCCCC(=O)O[C@H](COC(=O)CCCCCCCCCCCCCCC)COP(=O)([O-])OCC[N+](C)(C)C; InChIKey PZNPLUBHRSSFHT-RRHRGVEJSA-N

Synonyms: (2R)-3-(hexadecanoyloxy)-2-(octadecanoyloxy)propyl 2-(trimethylazaniumyl)ethyl phosphate; (2R)-3-(palmitoyloxy)-2-(stearoyloxy)propyl 2-(trimethylammonio)ethyl phosphate; 1-palmitoyl-2-stearoyl-GPC; 1-palmitoyl-2-stearoyl-GPC (16:0/18:0); 1-palmitoyl-2-stearoyl-sn-glycero-3-phosphorylcholine; 1-palmitoyl-2-stearoylphosphatidylcholine; GPC(16:0/18:0); GPCho(16:0/18:0)

ChEBI 73000

Formed in:
- strcoa + 1-Palmitoylglycerophosphocholine <=> CoA + 1-hexadecanoyl-2-octadecanoyl-sn-glycero-3-phosphocholine (rxn50451)
- 1-Palmitoylglycerophosphocholine + (2-{[2,3-bis(octadecanoyloxy)propyl phosphonato]oxy}ethyl)trimethylazanium <=> 1-18:0-lysoPC + 1-hexadecanoyl-2-octadecanoyl-sn-glycero-3-phosphocholine (rxn51800)
Consumed in:
- 1,2-(9Z-octadecenoyl)-sn-glycero-3-phosphoethanolamine + 1-hexadecanoyl-2-octadecanoyl-sn-glycero-3-phosphocholine <=> H+ + 2-octadecanoyl-sn-glycero-3-phosphocholine + N-hexadecanoyl-1,2-di-(9Z-octadecenoyl)-sn-glycero-3-phosphoethanolamine (rxn53855)
- H2O + 1-hexadecanoyl-2-octadecanoyl-sn-glycero-3-phosphocholine => H+ + ocdca + 1-Palmitoylglycerophosphocholine (rxn54095)
- H2O + 1-hexadecanoyl-2-octadecanoyl-sn-glycero-3-phosphocholine => H+ + Palmitate + 2-octadecanoyl-sn-glycero-3-phosphocholine (rxn54096)